Compound: Yamogenin
KEGG compound C08918
Also called: (3beta,25S)-Spirost-5-en-3-ol

## Properties
* Formula: C27H42O3
* Exact mass: 414.3134
* Mol weight: 414.62

## Classification
* Lipids > ST  Sterol lipids > ST01 Sterols > ST0108 Spirostanols and derivatives
* Phytochemical compounds > Terpenoids > Steroids > Spirostan

## Cross-references
* CAS: 512-06-1
* PubChem: 11110
* ChEBI: 10086
* LIPIDMAPS: LMST01080045
* KNApSAcK: C00003597
* J-GLOBAL: J6.273A
